Pathway figure: PC metabolism in mammalian cells
Paper: Phospholipid Remodeling in Physiology and Disease. Bo Wang, et al. Annu Rev Physiol. ;81:165-188. PMC7008953, F1

Caption: PC metabolism in mammalian cells. PC is synthesized de novo through the Kennedy pathway. Choline is first phosphorylated by choline kinase to generate phosphocholine, followed by the formation of CDP-choline catalyzed by CT. Finally, CDP-choline is converted into PC by CPT. In liver, PC can also be generated through the PEMT pathway in which PE is sequentially methylated by PEMT. De novo synthesized PC undergoes remodeling in a process called Lands’ cycle, which determines the acyl chain linked to PC species at the sn-2 position. Fatty acyl chains at sn-2 site of PC are hydrolyzed by PLA2s. The resulting lysoPC is reacylated by LPCATs. LPCATs catalyze the incorporation of another fatty acyl chain into the sn-2 site of lysoPC to produce a new PC species. Abbreviations: CMP, cytidine monophosphate; CPT, CDP-choline:1,2-diacylglycerol cholinephosphotransferase; CT, CTP:phosphocholine cytidylyltransferase; DAG, diacylglycerol; LPCAT, lysophosphatidylcholine acyltransferase; PC, phosphatidylcholine; PEMT, phosphatidylethanolamine N-methyltransferase; SAH, S-adenosyl homocysteine; SAM, S-adenosyl methionine.
